Ibuprofen (part 2 of 2)
Mus musculus, Comparative Toxicogenomics Database, MeSH D007052

- [Dexamethasone co-treated with Ibuprofen] results in decreased expression of PTGS2 mRNA (PMID 29222744)
- [Ibuprofen binds to and results in decreased activity of PTGS2 protein] which results in decreased chemical synthesis of and results in decreased secretion of Prostaglandin D2 (PMID 26359731)
- [Ibuprofen co-treated with hydroxyibuprofen co-treated with Diclofenac co-treated with Ethinyl Estradiol] results in decreased expression of RABL2 mRNA (PMID 37844793)
- [Ibuprofen co-treated with hydroxyibuprofen co-treated with Diclofenac co-treated with Ethinyl Estradiol] results in decreased expression of ROPN1 mRNA (PMID 37844793)
- [Ibuprofen co-treated with hydroxyibuprofen co-treated with Diclofenac co-treated with Ethinyl Estradiol] results in decreased expression of SELENOF mRNA (PMID 37844793)
- [Dexamethasone co-treated with Ibuprofen] results in increased expression of SLC10A1 mRNA (PMID 29222744)
- [Dexamethasone co-treated with Ibuprofen] results in increased expression of SLC10A2 mRNA (PMID 29222744)
- Ibuprofen inhibits the reaction [SLC22A8 protein results in increased uptake of p-Aminohippuric Acid] (PMID 15100168)
- Ibuprofen inhibits the reaction [Methamphetamine results in decreased expression of SLC6A3 protein] (PMID 18946735)
- [Dexamethasone co-treated with Ibuprofen] results in increased expression of SLCO1B2 mRNA (PMID 29222744)
- [Ibuprofen co-treated with hydroxyibuprofen co-treated with Diclofenac co-treated with Ethinyl Estradiol] results in decreased expression of SLIRP mRNA (PMID 37844793)
- [Ibuprofen co-treated with hydroxyibuprofen co-treated with Diclofenac co-treated with Ethinyl Estradiol] results in decreased expression of SOX8 mRNA (PMID 37844793)
- [Ibuprofen co-treated with hydroxyibuprofen co-treated with Diclofenac co-treated with Ethinyl Estradiol] results in decreased expression of SPATA17 mRNA (PMID 37844793)
- [Ibuprofen co-treated with hydroxyibuprofen co-treated with Diclofenac co-treated with Ethinyl Estradiol] results in decreased expression of SPATA19 mRNA (PMID 37844793)
- [Ibuprofen co-treated with hydroxyibuprofen co-treated with Diclofenac co-treated with Ethinyl Estradiol] results in decreased expression of SPATA25 mRNA (PMID 37844793)
- [Ibuprofen co-treated with hydroxyibuprofen co-treated with Diclofenac co-treated with Ethinyl Estradiol] results in decreased expression of SPEM1 mRNA (PMID 37844793)
- [Ibuprofen co-treated with hydroxyibuprofen co-treated with Diclofenac co-treated with Ethinyl Estradiol] results in decreased expression of SPINK2 mRNA (PMID 37844793)
- [Ibuprofen co-treated with hydroxyibuprofen co-treated with Diclofenac co-treated with Ethinyl Estradiol] results in decreased expression of SULT1E1 mRNA (PMID 37844793)
- [Ibuprofen co-treated with hydroxyibuprofen co-treated with Diclofenac co-treated with Ethinyl Estradiol] results in decreased expression of SYCE3 mRNA (PMID 37844793)
- [Ibuprofen co-treated with hydroxyibuprofen co-treated with Diclofenac co-treated with Ethinyl Estradiol] results in decreased expression of SYCP3 mRNA (PMID 37844793)
- [Ibuprofen co-treated with hydroxyibuprofen co-treated with Diclofenac co-treated with Ethinyl Estradiol] results in decreased expression of TAC1 mRNA (PMID 37844793)
- [Ibuprofen co-treated with hydroxyibuprofen co-treated with Diclofenac co-treated with Ethinyl Estradiol] results in decreased expression of TARBP2 mRNA (PMID 37844793)
- [Ibuprofen co-treated with hydroxyibuprofen co-treated with Diclofenac co-treated with Ethinyl Estradiol] results in decreased expression of TBC1D21 mRNA (PMID 37844793)
- [Ibuprofen co-treated with hydroxyibuprofen co-treated with Diclofenac co-treated with Ethinyl Estradiol] results in decreased expression of TEKT4 mRNA (PMID 37844793)
- [Ibuprofen co-treated with hydroxyibuprofen co-treated with Diclofenac co-treated with Ethinyl Estradiol] results in decreased expression of TEX12 mRNA (PMID 37844793)
- [Ibuprofen co-treated with hydroxyibuprofen co-treated with Diclofenac co-treated with Ethinyl Estradiol] results in decreased expression of TEX43 mRNA (PMID 37844793)
- Ibuprofen affects the reaction [Lipopolysaccharides results in increased expression of TNF mRNA] (PMID 9281604)
- Ibuprofen analog promotes the reaction [Lipopolysaccharides results in increased secretion of TNF protein] (PMID 10903797)
- Ibuprofen inhibits the reaction [Lipopolysaccharides results in increased secretion of TNF protein] (PMID 9281604)
- Ibuprofen promotes the reaction [endotoxin, Escherichia coli results in increased secretion of TNF protein] (PMID 15060681)
- Ibuprofen promotes the reaction [lipopolysaccharide, Escherichia coli O111 B4 results in increased secretion of TNF protein] (PMID 15060681)
- [Ibuprofen co-treated with hydroxyibuprofen co-treated with Diclofenac co-treated with Ethinyl Estradiol] results in decreased expression of TNP1 mRNA (PMID 37844793)
- [Ibuprofen co-treated with hydroxyibuprofen co-treated with Diclofenac co-treated with Ethinyl Estradiol] results in decreased expression of TNP2 mRNA (PMID 37844793)
- [Ibuprofen co-treated with hydroxyibuprofen co-treated with Diclofenac co-treated with Ethinyl Estradiol] results in decreased expression of TPPP2 mRNA (PMID 37844793)
- [Ibuprofen co-treated with hydroxyibuprofen co-treated with Diclofenac co-treated with Ethinyl Estradiol] results in increased expression of TRRAP mRNA (PMID 37844793)
- [Ibuprofen co-treated with hydroxyibuprofen co-treated with Diclofenac co-treated with Ethinyl Estradiol] results in decreased expression of UBE2B mRNA (PMID 37844793)
- [Dexamethasone co-treated with Ibuprofen] results in increased expression of UGT1A1 mRNA (PMID 29222744)
- [Dexamethasone co-treated with Ibuprofen] results in increased expression of UGT1A6 mRNA (PMID 29222744)
- [Dexamethasone co-treated with Ibuprofen] results in increased expression of UGT1A7C mRNA (PMID 29222744)
- [Dexamethasone co-treated with Ibuprofen] results in increased expression of UGT2B34 mRNA (PMID 29222744)
- [Dexamethasone co-treated with Ibuprofen] results in increased expression of UGT2B35 mRNA (PMID 29222744)
- [Ibuprofen co-treated with hydroxyibuprofen co-treated with Diclofenac co-treated with Ethinyl Estradiol] results in decreased expression of UQCC2 mRNA (PMID 37844793)
- Ibuprofen results in decreased expression of and results in increased phosphorylation of YAP1 protein (PMID 37453669)
- [Ibuprofen co-treated with hydroxyibuprofen co-treated with Diclofenac co-treated with Ethinyl Estradiol] results in decreased expression of ZAR1 mRNA (PMID 37844793)
- [Ibuprofen co-treated with hydroxyibuprofen co-treated with Diclofenac co-treated with Ethinyl Estradiol] results in decreased expression of ZP1 mRNA (PMID 37844793)
- [Ibuprofen co-treated with hydroxyibuprofen co-treated with Diclofenac co-treated with Ethinyl Estradiol] results in decreased expression of ZP2 mRNA (PMID 37844793)
- [Ibuprofen co-treated with hydroxyibuprofen co-treated with Diclofenac co-treated with Ethinyl Estradiol] results in decreased expression of ZP3 mRNA (PMID 37844793)

Effects on cell and tissue processes:
- Ibuprofen results in increased apoptotic process, in Microglia, Cell Line (PMID 15670648)
- Ibuprofen results in decreased bile acid and bile salt transport, in Intestines (PMID 38815664)
- [Dexamethasone co-treated with Ibuprofen] affects bile acid biosynthetic process, in Ileum (PMID 29222744)
- [Dexamethasone co-treated with Ibuprofen] affects bile acid biosynthetic process, in Liver (PMID 29222744)
- [[Dexamethasone co-treated with Ibuprofen] affects bile acid biosynthetic process] which results in decreased abundance of Chenodeoxycholic Acid, in Liver (PMID 29222744)
- [[Dexamethasone co-treated with Ibuprofen] affects bile acid biosynthetic process] which results in decreased abundance of Cholic Acid, in Liver (PMID 29222744)
- [[Dexamethasone co-treated with Ibuprofen] affects bile acid biosynthetic process] which results in decreased abundance of Deoxycholic Acid, in Liver (PMID 29222744)
- [[Dexamethasone co-treated with Ibuprofen] affects bile acid biosynthetic process] which results in decreased abundance of hyodeoxycholic acid, in Liver (PMID 29222744)
- [[Dexamethasone co-treated with Ibuprofen] affects bile acid biosynthetic process] which results in decreased abundance of muricholic acid, in Liver (PMID 29222744)
- [[Dexamethasone co-treated with Ibuprofen] affects bile acid biosynthetic process] which results in decreased abundance of Taurochenodeoxycholic Acid, in Liver (PMID 29222744)
- [[Dexamethasone co-treated with Ibuprofen] affects bile acid biosynthetic process] which results in decreased abundance of Taurodeoxycholic Acid, in Liver (PMID 29222744)
- [[Dexamethasone co-treated with Ibuprofen] affects bile acid biosynthetic process] which results in decreased abundance of Ursodeoxycholic Acid, in Liver (PMID 29222744)
- [[Dexamethasone co-treated with Ibuprofen] affects bile acid biosynthetic process] which results in decreased abundance of ursodoxicoltaurine, in Liver (PMID 29222744)
- [[Dexamethasone co-treated with Ibuprofen] affects bile acid biosynthetic process] which results in increased abundance of Deoxycholic Acid, in Ileum (PMID 29222744)
- [[Dexamethasone co-treated with Ibuprofen] affects bile acid biosynthetic process] which results in increased abundance of hyodeoxycholic acid, in Ileum (PMID 29222744)
- [[Dexamethasone co-treated with Ibuprofen] affects bile acid biosynthetic process] which results in increased abundance of muricholic acid, in Ileum (PMID 29222744)
- [[Dexamethasone co-treated with Ibuprofen] affects bile acid biosynthetic process] which results in increased abundance of Taurodeoxycholic Acid, in Ileum (PMID 29222744)
- [[Dexamethasone co-treated with Ibuprofen] affects bile acid biosynthetic process] which results in increased abundance of tauromuricholic acid, in Liver (PMID 29222744)
- [[Dexamethasone co-treated with Ibuprofen] affects bile acid biosynthetic process] which results in increased abundance of ursodoxicoltaurine, in Ileum (PMID 29222744)
- Ibuprofen affects bile acid biosynthetic process, in Ileum (PMID 29222744)
- [Ibuprofen affects bile acid biosynthetic process] which results in increased abundance of tauromuricholic acid, in Ileum (PMID 29222744)
- [[Ibuprofen co-treated with Dexamethasone] affects bile acid biosynthetic process] which results in decreased abundance of Taurochenodeoxycholic Acid, in Ileum (PMID 29222744)
- [[Ibuprofen co-treated with Dexamethasone] affects bile acid biosynthetic process] which results in increased abundance of tauromuricholic acid, in Ileum (PMID 29222744)
- Ibuprofen affects bile acid metabolic process, in Liver (PMID 38815664)
- Ibuprofen affects bile acid metabolic process, in Cecum (PMID 38815664)
- [Ibuprofen affects bile acid metabolic process] which results in decreased abundance of Bile Acids and Salts, in Liver (PMID 38815664)
- [Ibuprofen affects bile acid metabolic process] which results in decreased abundance of Cholic Acid, in Liver (PMID 38815664)
- [Ibuprofen affects bile acid metabolic process] which results in decreased abundance of Deoxycholic Acid, in Liver (PMID 38815664)
- [Ibuprofen affects bile acid metabolic process] which results in decreased abundance of muricholic acid, in Liver (PMID 38815664)
- [Ibuprofen affects bile acid metabolic process] which results in decreased abundance of Taurocholic Acid, in Liver (PMID 38815664)
- [Ibuprofen affects bile acid metabolic process] which results in decreased abundance of tauromuricholic acid, in Liver (PMID 38815664)
- [Ibuprofen affects bile acid metabolic process] which results in increased abundance of Bile Acids and Salts, in Cecum (PMID 38815664)
- Ibuprofen results in decreased cell cycle, in Microglia, Cell Line (PMID 15670648)
- [Dexamethasone co-treated with Ibuprofen] results in increased cell death, in Jejunum (PMID 29222744)
- [Dexamethasone co-treated with Ibuprofen] results in increased cell death, in Intestine, Small (PMID 29222744)
- Mifepristone inhibits the reaction [[Dexamethasone co-treated with Ibuprofen] results in increased cell death], in Jejunum (PMID 29222744)
- [Triamcinolone Acetonide co-treated with Ibuprofen] results in increased cell death, in Jejunum (PMID 29222744)
- Ibuprofen results in decreased cell population proliferation, in Intestine, Large, Cell Line, Tumor (PMID 15746067)
- Ibuprofen affects estrogen metabolic process, in Serum (PMID 37453669)
- [Ibuprofen affects estrogen metabolic process] which results in decreased abundance of Estradiol, in Serum (PMID 37453669)
- Ibuprofen affects estrus (PMID 37453669)
- [Ibuprofen co-treated with hydroxyibuprofen co-treated with Diclofenac co-treated with Ethinyl Estradiol] results in increased negative regulation of reproductive process, in Ovary, Testis (PMID 37844793)
- [Ibuprofen co-treated with hydroxyibuprofen co-treated with Diclofenac co-treated with Ethinyl Estradiol] results in increased positive regulation of apoptotic process, in Seminiferous Tubules (PMID 37844793)
- Ibuprofen inhibits the reaction [[Lipopolysaccharides co-treated with Adenosine Triphosphate] results in increased positive regulation of macrophage migration], in Macrophages, Peritoneal, Cells, Cultured (PMID 36088791)
- [Ibuprofen co-treated with hydroxyibuprofen co-treated with Diclofenac co-treated with Ethinyl Estradiol] results in increased positive regulation of multicellular organism growth, in Body Regions (PMID 37844793)
- Ibuprofen inhibits the reaction [[Lipopolysaccharides co-treated with Adenosine Triphosphate] results in increased positive regulation of NLRP3 inflammasome complex assembly], in Macrophages, Peritoneal, Cells, Cultured (PMID 36088791)
- [Ibuprofen co-treated with hydroxyibuprofen co-treated with Diclofenac co-treated with Ethinyl Estradiol] results in increased positive regulation of organ growth, in Testis (PMID 37844793)
- Ibuprofen affects prostaglandin metabolic process, in Serum (PMID 37453669)
- [Ibuprofen affects prostaglandin metabolic process] which results in decreased abundance of Dinoprostone, in Serum (PMID 37453669)
- [Ibuprofen binds to Cholinesterase Inhibitors] which results in decreased response to toxic substance, in Ear, Skin (PMID 21319177)
- [[Ibuprofen binds to Cholinesterase Inhibitors] which results in decreased response to toxic substance] which results in decreased susceptibility to Tetradecanoylphorbol Acetate, in Ear, Skin (PMID 21319177)
- [Ibuprofen binds to Neostigmine analog] which results in decreased response to toxic substance, in Ear, Skin (PMID 21319177)
- [[Ibuprofen binds to Neostigmine analog] which results in decreased response to toxic substance] which results in decreased susceptibility to 2-chloroethyl ethyl sulfide, in Ear, Skin (PMID 21319177)
- [[Ibuprofen binds to Neostigmine analog] which results in decreased response to toxic substance] which results in decreased susceptibility to Tetradecanoylphorbol Acetate, in Ear, Skin (PMID 21319177)
- [Ibuprofen binds to Pyridostigmine Bromide analog] which results in decreased response to toxic substance, in Ear, Skin (PMID 21319177)
- [[Ibuprofen binds to Pyridostigmine Bromide analog] which results in decreased response to toxic substance] which results in decreased susceptibility to 2-chloroethyl ethyl sulfide, in Ear, Skin (PMID 21319177)
- [[Ibuprofen binds to Pyridostigmine Bromide analog] which results in decreased response to toxic substance] which results in decreased susceptibility to Tetradecanoylphorbol Acetate, in Ear, Skin (PMID 21319177)
- [Ibuprofen co-treated with hydroxyibuprofen co-treated with Diclofenac co-treated with Ethinyl Estradiol] results in decreased seminiferous tubule development, in Seminiferous Tubules (PMID 37844793)
- [Ibuprofen co-treated with hydroxyibuprofen co-treated with Diclofenac co-treated with Ethinyl Estradiol] results in increased seminiferous tubule development, in Seminiferous Tubules (PMID 37844793)
- [Ibuprofen co-treated with hydroxyibuprofen co-treated with Diclofenac co-treated with Ethinyl Estradiol] results in decreased spermatid development, in Seminiferous Tubules (PMID 37844793)
- [Dexamethasone co-treated with Ibuprofen] results in increased vacuole organization, in Jejunum (PMID 29222744)
